Relations of Homo sapiens CACNG1 in Comparative Toxicogenomics Database, through Pathway Commons

CACNG1 is affected by Resveratrol [PMID 23557933]; acetylsalicylic acid [PMID 11906190]; aflatoxin B1 [PMID 27153756]; all-trans-retinoic acid [PMID 23724009]; aristolochic acid A [PMID 33212167]; benzo[a]pyrene [PMID 27901495]; niclosamide [PMID 36318118]; rotenone [PMID 29955902].